Organism: Campylobacter jejuni (strain RM1221)

Sub-pathway: riboflavin from 2-hydroxy-3-oxobutyl phosphate and 5-amino-6-(D-ribitylamino)uracil
Step 1 of 2: 6,7-dimethyl-8-ribityllumazine synthase, gene ribH (CJE0432), UniProt Q5HW84, EC 2.5.1.78
  (2S)-2-hydroxy-3-oxobutyl phosphate + 5-amino-6-(D-ribitylamino)uracil = 6,7-dimethyl-8-(1-D-ribityl)lumazine + phosphate + 2 H2O + H(+) [RHEA:26152]
  Evidence for the pathway: by sequence model

Pathway: riboflavin biosynthesis (cofactor biosynthesis) in Campylobacter jejuni (strain RM1221).
